SOX9 (SRY-box transcription factor 9) (part 2 of 2)
Homo sapiens, CollecTRI2

Regulator class: DNA-binding transcription factor
Content: signed links from curated resources and from text mining of abstracts (ExTRI2); counts in brackets are statements of an increase or a decrease

Repressed targets, continued:
- RPS6KB1 (ribosomal protein S6 kinase B1): ExTRI2; PMID 31600529
- BCL2 (BCL2 apoptosis regulator): ExTRI2, GEREDB (1 up, 1 down); PMID 15975921, 31221478, 29749469, 34556140
- FOXL2 (forkhead box L2): ExTRI2 (0 up, 5 down); PMID 37532283, 22837482, 21099207, 16207837, 19875493, 19269320
- MYCN (MYCN proto-oncogene, bHLH transcription factor): ExTRI2; PMID 36219398
- ADAMTS5 (ADAM metallopeptidase with thrombospondin type 1 motif 5): ExTRI2; PMID 33321982
- PRKCA (protein kinase C alpha): ExTRI2 (0 up, 2 down); PMID 19509063, 21297661
- CEBPD (CCAAT enhancer binding protein delta): ExTRI2, SIGNOR, NTNU Curated (0 up, 8 down); PMID 19254573, 21862616, 20414356, 19541743
- WNT1 (Wnt family member 1): ExTRI2 (3 up, 1 down); PMID 25197350, 33747179
- IVL (involucrin): ExTRI2; PMID 23349860
- FADD (Fas associated via death domain): ExTRI2; PMID 32661114
- CEACAM1 (CEA cell adhesion molecule 1): ExTRI2, TRRUST, NTNU Curated, DoRothEA_A (3 up, 2 down); PMID 22209504, 18794798, 26885752
- TNFRSF10A (TNF receptor superfamily member 10a): ExTRI2; PMID 32661114
- CLDN8 (claudin 8): ExTRI2 (0 up, 7 down); PMID 35124427, 28883262, 28123165
- MAPK1 (mitogen-activated protein kinase 1): ExTRI2, NTNU Curated (1 up, 2 down); PMID 11514554, 37584104, 31646578
- MIR130A (microRNA 130a): ExTRI2; PMID 29099271
- RIPK1 (receptor interacting serine/threonine kinase 1): ExTRI2; PMID 32661114
- SYP (synaptophysin): ExTRI2; PMID 27235933
- SPP1 (secreted phosphoprotein 1): ExTRI2, NTNU Curated (4 up, 6 down); PMID 22046352, 22488688, 29503843, 27457505, 28812103, 30463916, 33838353, 28013293 and 1 more
- SMAD7 (SMAD family member 7): ExTRI2 (0 up, 6 down); PMID 29503843, 34777504, 37223534
- EHMT2 (euchromatic histone lysine methyltransferase 2): ExTRI2 (1 up, 1 down); PMID 28527696, 38142940
- WNT4 (Wnt family member 4): ExTRI2 (1 up, 3 down); PMID 28279198, 15790596, 16700629, 16207837
- LUM (lumican): ExTRI2; PMID 28059449
- CASP3 (caspase 3): ExTRI2 (1 up, 1 down); PMID 32411238, 29879429
- EPYC (epiphycan): ExTRI2, NTNU Curated; PMID 10330124, 28059449
- NUMB (NUMB endocytic adaptor protein): ExTRI2; PMID 26910875
- MMP2 (matrix metallopeptidase 2): ExTRI2; PMID 29571909
- BCL2L1 (BCL2 like 1): ExTRI2 (1 up, 1 down); PMID 32411238
- TNFRSF10B (TNF receptor superfamily member 10b): ExTRI2; PMID 32661114
- FN1 (fibronectin 1): ExTRI2 (1 up, 1 down); PMID 17597120, 30559459
- STX2 (syntaxin 2): ExTRI2 (1 up, 1 down); PMID 24971829, 16413528
- CEACAM3 (CEA cell adhesion molecule 3): ExTRI2 (0 up, 2 down); PMID 15781631
- RBPJ (recombination signal binding protein for immunoglobulin kappa J region): ExTRI2; PMID 33963183
- MGME1 (mitochondrial genome maintenance exonuclease 1): ExTRI2; PMID 37668416
- NR0B1 (nuclear receptor subfamily 0 group B member 1): ExTRI2; PMID 22294746
- IFNB1 (interferon beta 1): ExTRI2 (0 up, 3 down); PMID 35103914
- PRAME (PRAME nuclear receptor transcriptional regulator): ExTRI2, TRRUST, SIGNOR, GEREDB, DoRothEA_A (0 up, 7 down); PMID 19273910
- HIF1A (hypoxia inducible factor 1 subunit alpha): ExTRI2 (1 up, 1 down); PMID 26123537, 24317498
- CLDN7 (claudin 7): ExTRI2, NTNU Curated, DoRothEA_A (0 up, 6 down); PMID 18519685
- ATOH1 (atonal bHLH transcription factor 1): ExTRI2 (0 up, 2 down); PMID 37681879
- SLC17A7 (solute carrier family 17 member 7): ExTRI2; PMID 27235933
- TNFRSF1B (TNF receptor superfamily member 1B): ExTRI2; PMID 32661114
- NBAT1 (neuroblastoma associated transcript 1): ExTRI2; PMID 30287498
- BAX (BCL2 associated X, apoptosis regulator): ExTRI2 (1 up, 1 down); PMID 29749469, 34556140
- GLI1 (GLI family zinc finger 1): ExTRI2 (2 up, 1 down); PMID 29659575, 25632159
- YAP1 (Yes1 associated transcriptional regulator): ExTRI2 (0 up, 2 down); PMID 34793870, 30401982
- HEYL (hes related family bHLH transcription factor with YRPW motif like): ExTRI2 (1 up, 1 down); PMID 37681879
- RXRA (retinoid X receptor alpha): ExTRI2; PMID 23626837
- HEY1 (hes related family bHLH transcription factor with YRPW motif 1): ExTRI2 (1 up, 1 down); PMID 37681879
- REG4 (regenerating family member 4): ExTRI2; PMID 29587675
- LCN2 (lipocalin 2): ExTRI2 (1 up, 2 down); PMID 35720180
- AKT2 (AKT serine/threonine kinase 2): ExTRI2; PMID 31600529
- SGCA (sarcoglycan alpha): ExTRI2, GEREDB, NTNU Curated, Pavlidis2021 (0 up, 7 down); PMID 19729026, 25091331
- RUNX2 (RUNX family transcription factor 2): ExTRI2, GEREDB, NTNU Curated (4 up, 12 down); PMID 19306868, 20593410, 20196777, 30264889, 34407854, 23149825, 22421045, 33838353 and 4 more
- CP (ceruloplasmin): ExTRI2; PMID 32147495
- CYP11A1 (cytochrome P450 family 11 subfamily A member 1): ExTRI2; PMID 15056615
- DKK1 (dickkopf Wnt signaling pathway inhibitor 1): ExTRI2 (0 up, 3 down); PMID 37668416, 28812103
- MUC2 (mucin 2, oligomeric mucus/gel-forming): NTNU Curated; PMID 15240568
- HAVCR1 (hepatitis A virus cellular receptor 1): ExTRI2; PMID 32169782
- ALPL (alkaline phosphatase, biomineralization associated): ExTRI2 (1 up, 1 down); PMID 24449344, 37895082
- MIR203A (microRNA 203a): ExTRI2 (0 up, 2 down); PMID 31600529
- RSPO1 (R-spondin 1): ExTRI2; PMID 22128028
- CYP19A1 (cytochrome P450 family 19 subfamily A member 1): ExTRI2; PMID 37532283, 15939378
- MAVS (mitochondrial antiviral signaling protein): ExTRI2; PMID 35103914
- SCGB1A1 (secretoglobin family 1A member 1): ExTRI2; PMID 34112251
- MIR96 (microRNA 96): ExTRI2; PMID 37717559
- PAX3 (paired box 3): NTNU Curated; PMID 22768305
- CD44 (CD44 molecule (IN blood group)): ExTRI2; PMID 37720443
- KRT3 (keratin 3): ExTRI2; PMID 29980721
- FBLN5 (fibulin 5): ExTRI2 (0 up, 4 down); PMID 27089918, 27692634
- MIR29A (microRNA 29a): ExTRI2; PMID 24347469
- COL1A1 (collagen type I alpha 1 chain): ExTRI2 (2 up, 2 down); PMID 20404928, 31121357, 31205857, 22143895
- COL10A1 (collagen type X alpha 1 chain): ExTRI2, GEREDB, NTNU Curated (3 up, 4 down); PMID 19306868, 30154451, 17142326, 33106379, 27471255, 21367821, 24449344
- BTRC (beta-transducin repeat containing E3 ubiquitin protein ligase): ExTRI2; PMID 25632159
- SMPD3 (sphingomyelin phosphodiesterase 3): ExTRI2; PMID 38052296, 27325675
- LGR5 (leucine rich repeat containing G protein-coupled receptor 5): ExTRI2 (2 up, 1 down); PMID 25770425, 22361729
- EOMES (eomesodermin): ExTRI2; PMID 32191207
- FST (follistatin): ExTRI2; PMID 15056615
- KLF4 (KLF transcription factor 4): ExTRI2, TRRUST (0 up, 2 down); PMID 18977346, 37720443
- COX7A1 (cytochrome c oxidase subunit 7A1): ExTRI2; PMID 27941074
- SRY (sex determining region Y): ExTRI2, NTNU Curated (2 up, 2 down); PMID 12203914, 15056615, 19269320, 23901118
- PIK3CA (phosphatidylinositol-4,5-bisphosphate 3-kinase catalytic subunit alpha): ExTRI2, Pavlidis2021 (7 up, 1 down); PMID 21367821, 31600529
- NT5E (5'-nucleotidase ecto): ExTRI2; PMID 37720443
- NOTCH1 (notch receptor 1): ExTRI2 (0 up, 2 down); PMID 36929584, 33845903
- SOX2 (SRY-box transcription factor 2): ExTRI2, NTNU Curated (2 up, 3 down); PMID 16077994, 25371362, 30559479, 37720443, 34121118
- HNF4A (hepatocyte nuclear factor 4 alpha): ExTRI2 (1 up, 1 down); PMID 29315687, 33497866
- IBSP (integrin binding sialoprotein): ExTRI2 (2 up, 2 down); PMID 26973342, 31121357, 33838353
- CDH1 (cadherin 1): ExTRI2 (0 up, 6 down); PMID 31289532, 37315400, 26341967, 25004243, 35929504
- VEGFA (vascular endothelial growth factor A): ExTRI2, NTNU Curated (1 up, 5 down); PMID 20179096, 25564625, 19261698, 23711496, 29609731
- BMP2 (bone morphogenetic protein 2): ExTRI2 (1 up, 3 down); PMID 31357026, 22128028, 15056615, 33838353
- POU3F2 (POU class 3 homeobox 2): ExTRI2, TRRUST (0 up, 2 down); PMID 15896776, 27000654
- CEBPB (CCAAT enhancer binding protein beta): ExTRI2, SIGNOR, NTNU Curated (1 up, 10 down); PMID 19254573, 21862616, 20414356, 23606745, 19541743
- MMP13 (matrix metallopeptidase 13): ExTRI2 (1 up, 7 down); PMID 24971829, 23711496, 29571909, 31121357, 24449344, 20196777, 34700039
- MEF2C (myocyte enhancer factor 2C): ExTRI2 (0 up, 2 down); PMID 35229259
- CDX2 (caudal type homeobox 2): ExTRI2, SIGNOR, GEREDB, NTNU Curated (0 up, 8 down); PMID 15240568, 19795349
- CDK1 (cyclin dependent kinase 1): ExTRI2; PMID 26040697, 28279198
- MIR185 (microRNA 185): ExTRI2; PMID 33818283
- STIM1 (stromal interaction molecule 1): ExTRI2 (0 up, 3 down); PMID 35488927
- ADAMTS4 (ADAM metallopeptidase with thrombospondin type 1 motif 4): ExTRI2; PMID 26162802, 33321982

Targets with no sign in the literature, given a positive sign by the database's default rules (88):
- ABCB1 (ATP binding cassette subfamily B member 1): ExTRI2; PMID 32724162
- ADAMTS7 (ADAM metallopeptidase with thrombospondin type 1 motif 7): ExTRI2; PMID 26162802
- APOD (apolipoprotein D): ExTRI2; PMID 17935617
- ATP4A (ATPase H+/K+ transporting subunit alpha): ExTRI2; PMID 36749091
- ATP4B (ATPase H+/K+ transporting subunit beta): ExTRI2; PMID 36749091
- CA9 (carbonic anhydrase 9): ExTRI2; PMID 29749469
- CASQ2 (calsequestrin 2): ExTRI2; PMID 36749091
- CCNB1 (cyclin B1): ExTRI2; PMID 26040697
- CCNB2 (cyclin B2): ExTRI2; PMID 26040697
- CDH5 (cadherin 5): ExTRI2, GEREDB; PMID 18628953
- CLDN6 (claudin 6): ExTRI2; PMID 24970044
- COL3A1 (collagen type III alpha 1 chain): ExTRI2; PMID 37510994
- CRX (cone-rod homeobox): ExTRI2; PMID 24120428
- CSF3 (colony stimulating factor 3): ExTRI2; PMID 19201862
- CXCL8 (C-X-C motif chemokine ligand 8): ExTRI2; PMID 29571909
- DDIT3 (DNA damage inducible transcript 3): ExTRI2; PMID 27845261
- DHH (desert hedgehog signaling molecule): ExTRI2; PMID 31949236
- DLC1 (DLC1 Rho GTPase activating protein): ExTRI2; PMID 29084958
- DPP6 (dipeptidyl peptidase like 6): ExTRI2; PMID 36749091
- DVL1 (dishevelled segment polarity protein 1): ExTRI2; PMID 36637582
- EIF4G1 (eukaryotic translation initiation factor 4 gamma 1): ExTRI2; PMID 33986877
- ERRFI1 (ERBB receptor feedback inhibitor 1): ExTRI2; PMID 18077449
- FEZF1 (FEZ family zinc finger 1): ExTRI2; PMID 36749091
- FOXC1 (forkhead box C1): ExTRI2; PMID 34331943
- FOXD3 (forkhead box D3): ExTRI2; PMID 23615280
- FOXP2 (forkhead box P2): ExTRI2; PMID 26527273
- FZD4 (frizzled class receptor 4): ExTRI2; PMID 36637582
- FZD7 (frizzled class receptor 7): ExTRI2; PMID 27105493, 36637582
- G6PD (glucose-6-phosphate dehydrogenase): ExTRI2; PMID 36369902
- GATA6 (GATA binding protein 6): ExTRI2; PMID 31631582
- GDF10 (growth differentiation factor 10): ExTRI2; PMID 18077449
- GJB6 (gap junction protein beta 6): ExTRI2, Pavlidis2021; PMID 21571253
- GPNMB (glycoprotein nmb): ExTRI2; PMID 30559459
- GSK3A (glycogen synthase kinase 3 alpha): ExTRI2; PMID 36637582
- HIPK3 (homeodomain interacting protein kinase 3): ExTRI2; PMID 36454702
- HK2 (hexokinase 2): ExTRI2; PMID 36369902
- HLA-A (major histocompatibility complex, class I, A): ExTRI2; PMID 35317523
- HMGA2 (high mobility group AT-hook 2): ExTRI2; PMID 36454702
- HMOX1 (heme oxygenase 1): ExTRI2; PMID 30954702
- HOXA11 (homeobox A11): ExTRI2; PMID 36749091
- HOXC10 (homeobox C10): ExTRI2; PMID 36749091
- HOXC13 (homeobox C13): ExTRI2; PMID 36749091
- HOXC9 (homeobox C9): ExTRI2; PMID 36749091
- ID1 (inhibitor of DNA binding 1): ExTRI2; PMID 24604556
- IL17A (interleukin 17A): ExTRI2; PMID 19201862
- INHBA (inhibin subunit beta A): ExTRI2; PMID 18077449, 33563697
- KCNA1 (potassium voltage-gated channel subfamily A member 1): ExTRI2; PMID 36749091
- KRT19 (keratin 19): ExTRI2; PMID 36637582
- LBR (lamin B receptor): ExTRI2; PMID 36454702
- LIF (LIF interleukin 6 family cytokine): ExTRI2; PMID 36002248
- MAPK3 (mitogen-activated protein kinase 3): ExTRI2, GEREDB, NTNU Curated; PMID 11514554
- MDC1 (mediator of DNA damage checkpoint 1): ExTRI2; PMID 29059173
- MIR145 (microRNA 145): ExTRI2; PMID 30285605
- MMD2 (monocyte to macrophage differentiation associated 2): ExTRI2; PMID 35306493
- MMP1 (matrix metallopeptidase 1): ExTRI2; PMID 29571909
- MMP3 (matrix metallopeptidase 3): ExTRI2; PMID 24111521
- NAV3 (neuron navigator 3): ExTRI2; PMID 33653921
- NFATC1 (nuclear factor of activated T cells 1): ExTRI2; PMID 36637582
- NPPB (natriuretic peptide B): ExTRI2; PMID 24421874
- OIT3 (oncoprotein induced transcript 3): ExTRI2; PMID 25824785
- P4HA2 (prolyl 4-hydroxylase subunit alpha 2): ExTRI2; PMID 37510994
- PAPSS2 (3'-phosphoadenosine 5'-phosphosulfate synthase 2): ExTRI2; PMID 27929080
- PDK1 (pyruvate dehydrogenase kinase 1): ExTRI2; PMID 29416606
- PML (PML nuclear body scaffold): ExTRI2; PMID 35562901
- POU5F1 (POU class 5 homeobox 1): ExTRI2; PMID 34456192
- PPP3CA (protein phosphatase 3 catalytic subunit alpha): ExTRI2; PMID 33497866
- PTCH1 (patched 1): ExTRI2; PMID 29659575
- PTX3 (pentraxin 3): ExTRI2; PMID 35317523
- RPRM (reprimo, TP53 dependent G2 arrest mediator homolog): ExTRI2; PMID 31221478
- RUVBL1 (RuvB like AAA ATPase 1): ExTRI2; PMID 36637582
- S100A9 (S100 calcium binding protein A9): ExTRI2; PMID 36977670
- SALL4 (spalt like transcription factor 4): ExTRI2; PMID 34456192
- SATB2 (SATB homeobox 2): ExTRI2; PMID 24363063
- SFRP1 (secreted frizzled related protein 1): ExTRI2; PMID 36749091
- SHH (sonic hedgehog signaling molecule): ExTRI2, TRRUST; PMID 20569257
- SLCO1B3 (solute carrier organic anion transporter family member 1B3): ExTRI2; PMID 36986600
- SPARC (secreted protein acidic and cysteine rich): ExTRI2; PMID 30559459
- SRPX (sushi repeat containing protein X-linked): ExTRI2; PMID 17935617
- STAR (steroidogenic acute regulatory protein): ExTRI2; PMID 37532283
- TCF21 (transcription factor 21): ExTRI2, NTNU Curated; PMID 21637323
- TGFB2 (transforming growth factor beta 2): ExTRI2; PMID 37510994
- TGFB3 (transforming growth factor beta 3): ExTRI2; PMID 37510994
- TOP2A (DNA topoisomerase II alpha): ExTRI2; PMID 26040697
- TRPS1 (transcriptional repressor GATA binding 1): ExTRI2; PMID 29659575
- USP22 (ubiquitin specific peptidase 22): ExTRI2; PMID 34798260
- VANGL2 (VANGL planar cell polarity protein 2): ExTRI2; PMID 15809738
- XPO4 (exportin 4): NTNU Curated; PMID 21991335
- ZNF687 (zinc finger protein 687): ExTRI2; PMID 36372390
